Bursting, Chaos and Birhythmicity Originating from Self-modulation of the Inositol 1,4,5-triphosphate Signal in a Model for Intracellular Ca2+ Oscillations (CellML model, repository ModelEngineering/ExplorerSB)

Publication: PMID 17883229

This model has been built with the differential expressions of Houart's 1999 paper for various types of intracellular Ca2+ oscillations bassed on self-modulation of the Inositol 1,4,5-triphosphate signal. The parameter values for this model are different for different types of intracellular Ca2+ oscillations. The parameter values used for this particular model were taken from Figure 2 on page 513 and reproduces the corresponding curves. Parameter values from pages 515 and 520 may be changed to reflect curves for Bursting, Chaos, Quasiperiodicity and Birhythmicity. The initial conditions have been set after allowing the model to run for approximately 5 minutes until steady state. This file is known to run in COR and OpenCell.
We investigate the various types of complex Ca2+ oscillations which can arise in a model based on the mechanism of Ca2+-induced Ca2+ release (CICR), that takes into account the Ca2+-stimulated degradation of inositol 1,4,5-trisphosphate (InsP3) by a 3-kinase. This model was previously proposed in the course of an investigation of plausible mechanisms capable of generating complex Ca2+ oscillations. Besides simple periodic behavior, this model for cytosolic Ca2+ oscillations in nonexcitable cells shows complex oscillatory phenomena like bursting or chaos. We show that the model also admits a coexistence between two stable regimes of sustained oscillations (birhythmicity). The occurrence of these various modes of oscillatory behavior is analysed by means of bifurcation diagrams. Complex oscillations are characterized by means of Poincare sections, power spectra and Lyapounov exponents. The results point to the role of self-modulation of the InsP3 signal by 3-kinase as a possible source for complex temporal patterns in Ca2+ signaling.
Bursting, Chaos and Birhythmicity Originating from Self-modulation of the Inositol 1,4,5-triphosphate Signal in a Model for Intracellular Ca2+ Oscillations, Houart G, Dupont G, Goldbeter A, 1999, Bulletin of Mathematical Biology , 61, 507-530 PubMed ID: 17883229

Component Vin
  values: V_0 = 2 micromolar per minute, V_1 = 2 micromolar per minute, beta = 0.6
  V_in = V_0 + V_1 * beta
Component V2
  values: V_M2 = 6 micromolar per minute, K_2 = 0.1 micromolar
  V_2 = V_M2 * Z^2 / (K_2^2 + Z^2)
Component V3
  values: V_M3 = 20 micromolar per minute, K_Z = 0.5 micromolar, K_A = 0.2 micromolar, K_Y = 0.2 micromolar, m = 2
  V_3 = V_M3 * Z^m / (K_Z^m + Z^m) * Y^2 / (K_Y^2 + Y^2) * A^4 / (K_A^4 + A^4)
Component V5
  values: V_M5 = 5 micromolar per minute, K_5 = 1 micromolar, K_d = 0.4 micromolar, p = 2, n = 4
  V_5 = V_M5 * A^p / (K_5^p + A^p) * Z^n / (K_d^n + Z^n)
Component cytosol
  values: k = 10 per minute, k_f = 1 per minute, Z = 0.15 micromolar
  d(Z)/dtime = V_in - V_2 + V_3 + k_f * Y - k * Z
Component internal_pool
  values: Y = 1 micromolar
  d(Y)/dtime = V_2 - V_3 - k_f * Y
Component InsP3_conc
  values: epsilon = 0.1 per minute, V_4 = 2 micromolar per minute, A = 0.42 micromolar
  d(A)/dtime = beta * V_4 - V_5 - epsilon * A